Reaction: Acetyl-CoA + Lauroyl-CoA <-> Coenzyme A + 3-Oxotetradecanoyl-CoA (SABIO-RK)